Pathway figure: Signal amplification in the KEAP1-NRF2-ARE antioxidant response pathway
Paper: Signal amplification in the KEAP1-NRF2-ARE antioxidant response pathway. Shengnan Liu, et al. Redox Biol. 2022 Aug;54:102389. PMC9287733, F8
Candidate Homo sapiens genes, from OCR of the figure and alias matching: GTF2H1, SQSTM1, KHDRBS1, NUP62, DCTN4, KEAP1, GABPA, NFE2L2, HMOX1, BACH1, BRIP1

Caption: A global view of the KEAP1-NRF2-ARE signaling pathway integrating multiple ultrasensitive modules of molecular interactions. The modules, corresponding approximately to models I-VI, are shaded and numerically labeled. S: oxidative or electrophilic species.
